pinobanksin
Mus musculus, Comparative Toxicogenomics Database, MeSH C108261

Effects on cell and tissue processes:
- pinobanksin analog results in increased apoptotic process, in B-Lymphocytes, Cell Line, Tumor (PMID 26367700)
- pinobanksin results in increased apoptotic process, in B-Lymphocytes, Cell Line, Tumor (PMID 26367700)
- pinobanksin analog results in decreased cell population proliferation, in B-Lymphocytes, Cell Line, Tumor (PMID 26367700)
- pinobanksin results in decreased cell population proliferation, in B-Lymphocytes, Cell Line, Tumor (PMID 26367700)
